MNXR174710: monosaccharide-transporting ATPase

Reaction: L-digitoxose (MNXM1370132) [side 1] + H(+) (MNXM1) [side 1] + ADP (MNXM40333) [side 1] + phosphate (MNXM9) [side 1] = L-digitoxose (MNXM1370132) [side 2] + ATP (MNXM3) [side 1] + H2O (WATER) [side 1]
Mass and charge balanced. Transport between compartments.
Compounds:
- L-digitoxose (MNXM1370132; metacycM:CPD-11914), C6H12O4, charge 0, SMILES C[C@H](O)[C@H](O)[C@H](O)CC=O
- H(+) (MNXM1; mnx:PROTON), H, charge 1, SMILES [H+]
- ADP (MNXM40333; chebi:456216), C10H12N5O10P2, charge -3, SMILES NC1=NC=NC2=C1N=CN2[C@@H]1O[C@H](COP(=O)([O-])OP(=O)([O-])[O-])[C@@H](O)[C@H]1O
- phosphate (MNXM9; chebi:43474), HO4P, charge -2, SMILES [H]OP(=O)([O-])[O-]
- ATP (MNXM3; chebi:30616), C10H12N5O13P3, charge -4, SMILES NC1=NC=NC2=C1N=CN2[C@@H]1O[C@H](COP(=O)([O-])OP(=O)([O-])OP(=O)([O-])[O-])[C@@H](O)[C@H]1O
- H2O (WATER; mnx:WATER), H2O, charge 0, SMILES [H]O[H]
EC numbers: 3.6.3.17 (Transferred entry: 7.5.2.8)

The same reaction in each source database:
- ModelSEED rxn18388 (monosaccharide-transporting ATPase; 3.6.3.17-RXN.ce.metaexp.CPD-11914_CPD-11914; ATP phosphohydrolase (monosaccharide-importing)): H2O [inside] + ATP [inside] + L-digitoxose [outside] = ADP [inside] + Phosphate [inside] + H+ [inside] + L-digitoxose [inside]
